MNXR199308: reaction in the MetaNetX namespace

Reaction: 2 superoxide + 2 NAD(P) + H2O2 = 2 NAD(P)H + 3 O2
Not balanced or not checked.
EC numbers: 1.6.3

The same reaction in each source database:
- MetaCyc RXN-10745-1: 2 NAD(P)H + 3 dioxygen => 2 NAD(P)+ + hydrogen peroxide + 2 superoxide
